Type: protein
Organism: Homo sapiens

Targets:
1. [this protein] up-regulates Excitatory_synaptic_transmission (phenotype) (indirect). PMID 30849329
2. [this protein] up-regulates the quantity of calcium(2+) (small molecule) by relocalization. PMID 30849329

Regulator: CACNA1E
Identifier: Q15878
Protein name: Voltage-dependent R-type calcium channel subunit alpha-1E